Reaction: L-alanine + L-glutamine + ATP = L-alanyl-L-glutamine + H(+) + ADP + phosphate
Mass and charge balanced.

The same reaction in each source database:
- SABIO-RK: ATP + L-Alanine + L-Glutamine = ADP + Phosphate + L-Alanyl-L-glutamine
- ModelSEED: ATP + L-Alanine + L-Glutamine = ADP + Phosphate + H+ + Ala-Gln

Names: L-amino acid ligase (ala-gln); LAAL36; L-alanine--L-anticapsin ligase
EC numbers: 6.3.2.49 (L-alanine--L-anticapsin ligase)
Source identifiers: SABIO-RK 12790, ModelSEED rxn09926
MetaNetX MNXR195489
